Causal activity model. Organism: Mus musculus.

1. activity of Iglon5 [mutant phenotype: PMID 38657185]
   is causally upstream of or within motor behavior [mutant phenotype: PMID 38657185]
2. activity of Iglon5 [mutant phenotype: PMID 38657185]
   is causally upstream of or within nervous system development [mutant phenotype: PMID 38657185]
3. activity of Iglon5 [mutant phenotype: PMID 38657185]
   is causally upstream of or within fear response [mutant phenotype: PMID 38657185]
4. activity of Iglon5 [mutant phenotype: PMID 38657185]
   is causally upstream of or within behavior [mutant phenotype: PMID 38657185]
5. activity of Iglon5 [mutant phenotype: PMID 38657185]
   is causally upstream of or within response to light stimulus [mutant phenotype: PMID 38657185]
6. activity of Iglon5 [mutant phenotype: PMID 38657185]
   is causally upstream of or within memory [mutant phenotype: PMID 38657185]
7. activity of Iglon5 [mutant phenotype: PMID 38657185]
   is causally upstream of or within cytoskeletal motor activity [mutant phenotype: PMID 38657185]
8. activity of Iglon5 [mutant phenotype: PMID 38657185]
   is causally upstream of or within locomotory behavior [mutant phenotype: PMID 38657185]

Gene products: Iglon5

Model: Iglon5 mouse PMID:38657185